bufuralol
Canis lupus familiaris, Comparative Toxicogenomics Database, MeSH C010831

Interactions in context:
- CYP2D11 protein results in increased hydroxylation of bufuralol (PMID 15677349)
- CYP2D6 protein affects the metabolism of bufuralol (PMID 15801540)
